SLF transport in Acinetobacter baumannii AYE
Subsystem of Curated model of A. baumannii AYE (BioModels MODEL2406250007), a genome-scale metabolic model of Acinetobacter baumannii AYE. It holds 1 reaction and 4 genes.

- ATP [cytosol] + H2O [cytosol] + Sulfate [extracellular space] => ADP [cytosol] + H+ [cytosol] + Phosphate [cytosol] + Sulfate [cytosol]. Sulfate transport via ABC system (EC 3.6.3.25), encoded by ABAYE_RS05150 and ABAYE_RS05140 and ABAYE_RS05160 and ABAYE_RS05145.

Genes: ABAYE_RS05150, ABAYE_RS05140, ABAYE_RS05160, ABAYE_RS05145